Galactose metabolism in Bos taurus (Bovine)

Class: Carbohydrate metabolism

Member: UDP-glucose 4-epimerase, gene GALE, UniProt Q3T105, EC 5.1.3.2, 5.1.3.7
  UDP-alpha-D-glucose = UDP-alpha-D-galactose [RHEA:22168]
  UDP-N-acetyl-alpha-D-glucosamine = UDP-N-acetyl-alpha-D-galactosamine [RHEA:20517]
  Cofactors: NAD(+)
Member: Galactokinase, gene GALK1, UniProt A6H768, EC 2.7.1.6
  alpha-D-galactose + ATP => alpha-D-galactose 1-phosphate + ADP + H(+) [RHEA:13553]
  Function: Catalyzes the transfer of a phosphate from ATP to alpha-D-galactose and participates in the first committed step in the catabolism of galactose.
  Evidence for the pathway: by similarity
Member: Galactose mutarotase, gene GALM, UniProt Q5EA79, EC 5.1.3.3
  beta-D-galactose => alpha-D-galactose [RHEA:28675]
  alpha-D-glucose = beta-D-glucose [RHEA:10264]
  Location: Cytoplasm
  Evidence for the pathway: by similarity
